1-Methyl-3-isobutylxanthine
Ursus maritimus, Comparative Toxicogenomics Database, MeSH D015056

Interactions in context:
- [1-Methyl-3-isobutylxanthine co-treated with INS protein co-treated with Dexamethasone] results in increased expression of FABP4 mRNA (PMID 27602593)
- Environmental Pollutants inhibits the reaction [[1-Methyl-3-isobutylxanthine co-treated with INS protein co-treated with Dexamethasone] results in increased expression of FABP4 mRNA] (PMID 27602593)
- mono-(2-ethylhexyl)phthalate promotes the reaction [[1-Methyl-3-isobutylxanthine co-treated with INS protein co-treated with Dexamethasone] results in increased expression of FABP4 mRNA] (PMID 27602593)
- [1-Methyl-3-isobutylxanthine co-treated with INS protein co-treated with Dexamethasone] results in increased expression of PPARG mRNA (PMID 27602593)
- Environmental Pollutants inhibits the reaction [[1-Methyl-3-isobutylxanthine co-treated with INS protein co-treated with Dexamethasone] results in increased expression of PPARG mRNA] (PMID 27602593)
- mono-(2-ethylhexyl)phthalate promotes the reaction [[1-Methyl-3-isobutylxanthine co-treated with INS protein co-treated with Dexamethasone] results in increased expression of PPARG mRNA] (PMID 27602593)

Effects on cell and tissue processes:
- [1-Methyl-3-isobutylxanthine co-treated with INS protein co-treated with Dexamethasone] results in increased positive regulation of sequestering of triglyceride, in Adipocytes, Cells, Cultured (PMID 27602593)
- mono-(2-ethylhexyl)phthalate promotes the reaction [[1-Methyl-3-isobutylxanthine co-treated with INS protein co-treated with Dexamethasone] results in increased positive regulation of sequestering of triglyceride], in Adipocytes, Cells, Cultured (PMID 27602593)
